A drug group

Class
- Antibacterial
- DG01710  beta-Lactam antibiotic
- DG01714  Cephalosporin skeleton group
- DG01488  Cephem
- DG01777  Fourth-generation cephalosporin
- DG01804  Oxyimino beta-lactam

Name of this drug group: Cefpirome
KEGG drug group DG00587

Members
- D07649  Cefpirome (INN)
- D01401  Cefpirome sulfate (JP18/USAN)

Comment
- ATC code: J01DE02
